A drug

[Properties]
Formula: C17H18N4O
Exact mass: 294.1481
Mol weight: 294.35

[Efficacy]
Anti-emetic, Serotonin 5-HT3 receptor antagonist

[Pathways of the targets]
Serotonergic synapse (hsa04726)

[Metabolism]
Enzyme: CYP1A2; CYP3A4, CYP2C9

[Class]
Gastrointestinal agent
DG01489  5-HT3-receptor antagonist
Metabolizing enzyme substrate
DG01892  CYP1A2 substrate
DG01642  CYP2C9 substrate
DG01633  CYP3A/CYP3A4 substrate
DG02913  CYP3A4 substrate

The drug described above: Alosetron (INN)
KEGG drug D07129

[Classification]
Anatomical Therapeutic Chemical (ATC) classification > A ALIMENTARY TRACT AND METABOLISM > A03 DRUGS FOR FUNCTIONAL GASTROINTESTINAL DISORDERS > A03A DRUGS FOR FUNCTIONAL GASTROINTESTINAL DISORDERS > A03AE Serotonin receptor antagonists > A03AE01 Alosetron
Drug groups > Gastrointestinal agent > DG01489  5-HT3-receptor antagonist > DG00046  Alosetron
Drug groups > Metabolizing enzyme substrate > DG01892  CYP1A2 substrate > DG00046  Alosetron
Drug groups > Metabolizing enzyme substrate > DG01642  CYP2C9 substrate > DG00046  Alosetron
Drug groups > Metabolizing enzyme substrate > DG01633  CYP3A/CYP3A4 substrate > DG02913  CYP3A4 substrate > DG00046  Alosetron
Target-based classification of drugs > Ion channels > Ligand-gated ion channels > Serotonin > HTR3
Drug metabolizing enzymes and transporters [br08309.html] > Drug metabolizing enzymes

[Comment]
ATC code: A03AE01
Chemical structure group: DG00046
Product (DG00046): D02829<US>

[Cross-references]
CAS: 122852-42-0
PubChem: 51091468
ChEBI: 253342
PDB-CCD: S7Y[PDBj]
LigandBox: D07129
J-GLOBAL: J532.750D
